# hsa-miR-759

Organism: Homo sapiens
Source: miRTarBase
Content: experimentally tested microRNA to target interactions; genes are those of the organism named

Weak evidence from HITS-CLIP, PMID 19536157 (10):
AGPAT4, C5orf22, FANCD2, NKPD1, OLR1, PHF7, RNF125, TRIM66, TTC39C, ZNF549

Weak evidence from HITS-CLIP, PMID 23313552 (23):
- PLAC8 (placenta associated 8)
- IGFBP3 (insulin like growth factor binding protein 3)
- ZNF383 (zinc finger protein 383)
- SOD2 (superoxide dismutase 2)
- ZNF234 (zinc finger protein 234)
- TUFT1 (tuftelin 1)
- TRAPPC2 (trafficking protein particle complex subunit 2)
- DDX19B (DEAD-box helicase 19B)
- MYLK3 (myosin light chain kinase 3)
- MXD1 (MAX dimerization protein 1)
- EXOSC2 (exosome component 2)
- MXRA7 (matrix remodeling associated 7)
- CLPB (ClpB family mitochondrial disaggregase)
- PPP1R10 (protein phosphatase 1 regulatory subunit 10)
- SIT1 (signaling threshold regulating transmembrane adaptor 1)
- ALDH1B1 (aldehyde dehydrogenase 1 family member B1)
- GPR137C (G protein-coupled receptor 137C)
- CDC73 (cell division cycle 73)
- OR7D2 (olfactory receptor family 7 subfamily D member 2)
- TVP23C (trans-golgi network vesicle protein 23 homolog C)
- DOCK7 (dedicator of cytokinesis 7)
- RDH10 (retinol dehydrogenase 10)
- FBXL3 (F-box and leucine rich repeat protein 3)

Weak evidence from HITS-CLIP, PMID 23706177 (1):
CA6

Weak evidence from HITS-CLIP, PMID 23824327 (10):
CHRFAM7A, KNSTRN, RESF1, SFT2D2, NUP42, TIMM29, DEFB105B, RTL10, DEFB105A, POFUT2

Weak evidence from HITS-CLIP, PMID 24906430 (5):
ANGPT4 CDH12 CFAP418 SNX2 SPRYD4

Weak evidence from PAR-CLIP, PMID 20371350 (13):
NAT10, ITGA9, IRAK1BP1, TUBB2A, ZNF678, RO60, AMACR, PCSK9, TRIB1, TRIM21, PANK3, PHGDH, H2AZ1

Weak evidence from PAR-CLIP, PMID 21572407 (16):
- DDAH1 (dimethylarginine dimethylaminohydrolase 1)
- DNAH10OS (dynein axonemal heavy chain 10 opposite strand)
- DYNC1LI2 (dynein cytoplasmic 1 light intermediate chain 2)
- EMC1 (ER membrane protein complex subunit 1)
- FAM222B (family with sequence similarity 222 member B)
- FBXO28 (F-box protein 28)
- GAS1 (growth arrest specific 1)
- IKZF3 (IKAROS family zinc finger 3)
- KATNAL1 (katanin catalytic subunit A1 like 1)
- LIMD1 (LIM domain containing 1)
- PON1 (paraoxonase 1)
- RAB10 (RAB10, member RAS oncogene family)
- SATB1 (SATB homeobox 1)
- SLC24A4 (solute carrier family 24 member 4)
- SSH2 (slingshot protein phosphatase 2)
- ZBTB44 (zinc finger and BTB domain containing 44)

Weak evidence from PAR-CLIP, PMID 22012620 (6):
FAM241A, SRD5A1, RAB32, ZKSCAN8, VXN, SLC8A3

Weak evidence from PAR-CLIP, PMID 22100165 (2):
ATP13A4 VPS36

Weak evidence from PAR-CLIP, PMID 23446348 (11):
TFPI PPP6R3 MAGI3 HYCC2 DYNLT1 GALNT6 EPS15L1 CNIH1 KCTD21 RAP1A F2RL3

Weak evidence from PAR-CLIP, PMID 23592263 (34):
FGF2, CAPRIN2, GNL1, MAP3K2, GSE1, SOCS3, CCPG1, GNAL, PKHD1, MYCBP, RABEPK, CHD7, PLAGL2, QRSL1, TNRC6B, MEN1, HMGB3, FOXRED2, EDN1, CIAO2A, SLC16A7, BBC3, JMY, DDX6, ZDHHC6,
EFHD2, FAM107B, NPAT, VPS37C, VSIR, PEBP1, AP4E1, MRPS17, STMP1

Weak evidence from PAR-CLIP, PMID 24398324 (2):
- E2F6 (E2F transcription factor 6)
- POLD3 (DNA polymerase delta 3, accessory subunit)

Weak evidence from PAR-CLIP, PMID 26701625 (22):
ACBD7, AMBRA1, ANKRD52, BCL3, BRWD1, C1orf115, CLDN4, EREG, FOXP4, LARP1, LATS2, MAP3K3, NCAPH, NFIC, NIBAN2, PHF21A, PTMS, RBM33, SART3, SEC24C, SH3GL1, TSNARE1

Weak evidence from PAR-CLIP, PMID 27292025 (32):
- ARFGEF1 (ARF guanine nucleotide exchange factor 1)
- ARL6IP1 (ARL6 interacting reticulophagy regulator 1)
- CCDC8 (coiled-coil domain containing 8 subunit of 3M complex)
- COL9A2 (collagen type IX alpha 2 chain)
- ELAPOR1 (endosome-lysosome associated apoptosis and autophagy regulator 1)
- FBXO47 (F-box protein 47)
- FOXL2NB (FOXL2 neighbor)
- GINS2 (GINS complex subunit 2)
- GNL3L (G protein nucleolar 3 like)
- GRHL2 (grainyhead like transcription factor 2)
- HERPUD1 (homocysteine inducible ER protein with ubiquitin like domain 1)
- HTR5A-AS1 (HTR5A antisense RNA 1)
- IL17RB (interleukin 17 receptor B)
- KCNN3 (potassium calcium-activated channel subfamily N member 3)
- KLF10 (KLF transcription factor 10)
- KRTAP5-4 (keratin associated protein 5-4)
- MRM3 (mitochondrial rRNA methyltransferase 3)
- NDUFAF3 (NADH:ubiquinone oxidoreductase complex assembly factor 3)
- PCF11 (PCF11 cleavage and polyadenylation factor subunit)
- PRXL2C (peroxiredoxin like 2C)
- QPCT (glutaminyl-peptide cyclotransferase)
- RASSF9 (Ras association domain family member 9)
- RETSAT (retinol saturase)
- SMTNL2 (smoothelin like 2)
- SPC24 (SPC24 component of NDC80 kinetochore complex)
- STK32A (serine/threonine kinase 32A)
- STRIP2 (striatin interacting protein 2)
- TSPEAR-AS2 (TSPEAR antisense RNA 2)
- VHL (von Hippel-Lindau tumor suppressor)
- ZNF157 (zinc finger protein 157)
- ZNF219 (zinc finger protein 219)
- ZNF487 (zinc finger protein 487)
